Organism: Homo sapiens

Regulation collected from pathway and interaction resources:
HIPK2 (Homeodomain-interacting protein kinase 2) acts on [this gene product] [PhosphoSite, iPTMnet; PMID 25659434]
Signalling regulators without a cited paper, each activates [this gene product]: KLF1 [Wang]
AR (Androgen receptor) regulates transcription of [this gene product] [HTRIdb; PMID 20610535]
E2F4 (Transcription factor E2F4) regulates transcription of [this gene product] [HTRIdb; PMID 17531812]
FOXP3 (Forkhead box protein P3) regulates transcription of [this gene product] [HTRIdb; PMID 20554955]
hsa-miR-23a-3p targets the mRNA of [this gene product] [miRTarBase; PMID 23918807]
Phosphorylation at Ser71 by HIPK2 [PhosphoSite]
Phosphorylation at Ser78 by HIPK2 [PhosphoSite]
Phosphorylation at Ser92 by HIPK2 [PhosphoSite]
Phosphorylation at Ser101 by HIPK2 [PhosphoSite]
Phosphorylation at Ser108 by HIPK2 [PhosphoSite]
Phosphorylation at Ser111 by HIPK2 [PhosphoSite]
Phosphorylation at Ser216 by HIPK2 [PhosphoSite]
Phosphorylation at Ser224 by HIPK2 [PhosphoSite]
Phosphorylation at Ser250 by HIPK2 [PhosphoSite]
Binding partners, no direction known: CTBP2 [HINT, HPRD, HuRI, Lit-BM-17; PMID 9724649, 12556451]; EHMT2 [HuRI, IntAct; PMID 32296183]; FHL3 [HINT, HuRI, IntAct, Lit-BM-17; PMID 12556451, 30217970, 25416956, 27107012, 32296183]; TRAF2 [HuRI, IntAct; PMID 25416956, 32296183]

Intercellular roles and location: intracellular

Target: KLF3
Identifier: P57682
Protein name: Krueppel-like factor 3